Propanoate degradation in Salmonella typhimurium (strain LT2 / SGSC1412 / ATCC 700720)

Class: Organic acid metabolism

Member: Aconitate hydratase A, gene acnA (STM1712), UniProt Q8ZP52, EC 4.2.1.3, 4.2.1.99
  citrate = D-threo-isocitrate [RHEA:10336] PMID:11294638
  (2S,3R)-3-hydroxybutane-1,2,3-tricarboxylate = 2-methyl-cis-aconitate + H2O [RHEA:17941] PMID:11294638
  Cofactors: [4Fe-4S] cluster
  Function: Involved in the catabolism of short chain fatty acids (SCFA) via the tricarboxylic acid (TCA)(acetyl degradation route) and the 2-methylcitrate cycle I (propionate degradation route). Catalyzes the reversible isomerization of citrate to isocitrate via cis-aconitate. Also catalyzes the hydration of 2-methyl-cis-aconitate to yield (2R,3S)-2-methylisocitrate. The (2S,3S)-2-methylcitrate (2-MC) is a very poor substrate (PubMed:11294638). The apo form of AcnA functions as a RNA-binding regulatory protein (By similarity).
  Evidence for the pathway: curator inference (PMID:11294638)
Member: Aconitate hydratase B, gene acnB (STM0158), UniProt Q8ZRS8, EC 4.2.1.3, 4.2.1.99
  citrate = D-threo-isocitrate [RHEA:10336] PMID:11294638
  (2S,3R)-3-hydroxybutane-1,2,3-tricarboxylate = 2-methyl-cis-aconitate + H2O [RHEA:17941] PMID:11294638
  Cofactors: [4Fe-4S] cluster
  Evidence for the pathway: curator inference (PMID:11294638)
Member: Propionate kinase PduW, gene pduW (STM2057), UniProt P74879, EC 2.7.2.15
  propanoate + ATP = propanoyl phosphate + ADP [RHEA:23148] PMID:12700259
  Location: Cytoplasm
  Function: Works with phosphate acetyltransferase (pta) to capture exogenous propionate and regenerate propionyl-CoA during degradation of propionate and 1,2-propanediol (1,2-PD). Ectopic expression partially complements a cobB deletion allowing some growth on propionate (PubMed:12700259). Restores growth to an eutQ deletion on ethanolamine and tetrathionate under anoxic conditions (PubMed:26448059).
  Evidence for the pathway: experimental (PMID:12700259)
Member: 2-methylisocitrate lyase, gene prpB (STM0368), UniProt Q56062, EC 4.1.3.30
  (2S,3R)-3-hydroxybutane-1,2,3-tricarboxylate = pyruvate + succinate [RHEA:16809] PMID:11294638, PMID:12897003
  Cofactors: Mg(2+)
  Evidence for the pathway: curator inference (PMID:9006051)
Member: 2-methylcitrate synthase, gene prpC (STM0369), UniProt Q56063, EC 2.3.3.5, 2.3.3.16
  propanoyl-CoA + oxaloacetate + H2O = (2S,3S)-2-methylcitrate + CoA + H(+) [RHEA:23780] PMID:10482501, PMID:20970504
  oxaloacetate + acetyl-CoA + H2O = citrate + CoA + H(+) [RHEA:16845] PMID:10482501, PMID:20970504
  Function: Involved in the catabolism of short chain fatty acids (SCFA) via the tricarboxylic acid (TCA)(acetyl degradation route) and via the 2-methylcitrate cycle I (propionate degradation route). Catalyzes the Claisen condensation of propionyl-CoA and oxaloacetate (OAA) to yield 2-methylcitrate (2-MC) and CoA. Also catalyzes the condensation of oxaloacetate with acetyl-CoA or butyryl-CoA but with a lower specificity.
  Evidence for the pathway: curator inference (PMID:9006051)
Member: 2-methylcitrate dehydratase, gene prpD (STM0370), UniProt P74840, EC 4.2.1.79, 4.2.1.3
  (2S,3S)-2-methylcitrate = 2-methyl-cis-aconitate + H2O [RHEA:17725] PMID:11294638
  citrate = D-threo-isocitrate [RHEA:10336] PMID:11294638
  Evidence for the pathway: curator inference (PMID:9006051)
Member: Propionate--CoA ligase, gene prpE (STM0371), UniProt P55912, EC 6.2.1.17
  propanoate + ATP + CoA = propanoyl-CoA + AMP + diphosphate [RHEA:20373]
  Function: Catalyzes the synthesis of propionyl-CoA from propionate and CoA. Also converts acetate to acetyl-CoA but with a lower specific activity.
  Evidence for the pathway: experimental (PMID:10482501)
